tRNA containing 5-aminomethyl-2-thiouridine (cpd13372) in ModelSEED biochemistry

formula C20H29N3O20P3R2S, charge -3, mass 0.0

Synonyms: tRNA containing nm5s2U

KEGG C11478

Formed in:
- H2O + O2 + tRNA containing cnm5s2U <=> H2O2 + Glyoxalate + tRNA containing 5-aminomethyl-2-thiouridine (rxn13976, EC 1.5.3.-)
Consumed in:
- S-Adenosyl-L-methionine + tRNA containing 5-aminomethyl-2-thiouridine <=> S-Adenosyl-homocysteine + H+ + tRNA containing 5-methylaminomethyl-2-thiouridylate (rxn14216, EC 2.1.1.61)